Outer capsid protein VP4 (UniProt P11199, HMDBP14432); also called Hemagglutinin

Organism: Human rotavirus strain MCN13
Specific function: Spike-forming protein that mediates virion attachment to the host epithelial cell receptors and plays a major role in cell penetration, determination of host range restriction and virulence. Rotavirus attachment and entry into the host cell probably involves multiple sequential contacts between the outer capsid proteins VP4 and VP7, and the cell receptors. It is subsequently lost, together with VP7, following virus entry into the host cell. Following entry into the host cell, low intracellular or intravesicular Ca(2+) concentration probably causes the calcium-stabilized VP7 trimers to dissociate from the virion. This step is probably necessary for the membrane-disrupting entry step and the release of VP4, which is locked onto the virion by VP7. During the virus exit from the host cell, VP4 seems to be required to target the newly formed virions to the host cell lipid rafts.Forms the spike 'foot' and 'body' and acts as a membrane permeabilization protein that mediates release of viral particles from endosomal compartments into the cytoplasm. During entry, the part of VP5* that protrudes from the virus folds back on itself and reorganizes from a local dimer to a trimer. This reorganization may be linked to membrane penetration by exposing VP5* hydrophobic region. In integrin-dependent strains, VP5* targets the integrin heterodimer ITGA2/ITGB1 for cell attachment.Forms the head of the spikes and mediates the recognition of specific host cell surface glycans. It is the viral hemagglutinin and an important target of neutralizing antibodies. In sialic acid-dependent strains, VP8* binds to host cell sialic acid, most probably a ganglioside, providing the initial contact. In some other strains, VP8* mediates the attachment to histo-blood group antigens (HBGAs) for viral entry.
Domains: Rota_VP4_MID (PF17477), VP4_helical (PF17478), VP4_haemagglut (PF00426)

Gene Ontology
Biological process: virion attachment to host cell; permeabilization of host organelle membrane involved in viral entry into host cell; viral entry via permeabilization of inner membrane
Cellular component: host cell rough endoplasmic reticulum; host cell endoplasmic reticulum-Golgi intermediate compartment; viral outer capsid; host cytoskeleton; host cell plasma membrane; membrane

References
PMID 16575520, PMID 2839714, PMID 3018754